15-deoxy-delta(12,14)-prostaglandin J2
Bos taurus, Comparative Toxicogenomics Database, MeSH C097240

Interactions in context:
- 15-deoxy-delta(12,14)-prostaglandin J2 inhibits the reaction [IL6 protein results in increased expression of ICAM1 mRNA] (PMID 16413037)
- Acetylcysteine inhibits the reaction [15-deoxy-delta(12,14)-prostaglandin J2 inhibits the reaction [IL6 protein results in increased expression of ICAM1 mRNA]] (PMID 16413037)
- Glutathione inhibits the reaction [15-deoxy-delta(12,14)-prostaglandin J2 inhibits the reaction [IL6 protein results in increased expression of ICAM1 mRNA]] (PMID 16413037)
- 15-deoxy-delta(12,14)-prostaglandin J2 inhibits the reaction [IL6 protein results in increased phosphorylation of STAT3 protein] (PMID 16413037)
- Acetylcysteine inhibits the reaction [15-deoxy-delta(12,14)-prostaglandin J2 inhibits the reaction [IL6 protein results in increased phosphorylation of STAT3 protein]] (PMID 16413037)
- Dithiothreitol inhibits the reaction [15-deoxy-delta(12,14)-prostaglandin J2 inhibits the reaction [IL6 protein results in increased phosphorylation of STAT3 protein]] (PMID 16413037)
- Glutathione inhibits the reaction [15-deoxy-delta(12,14)-prostaglandin J2 inhibits the reaction [IL6 protein results in increased phosphorylation of STAT3 protein]] (PMID 16413037)
